MNXR198233: UDP-alpha-D-glucose:cyanidin-3-O-beta-D-glucoside 5-O-glucosyltransferase

Reaction: UDP + cyanidin 3,5-di-O-beta-D-glucoside = UDP-alpha-D-glucose + cyanidin 3-O-beta-D-glucoside
Mass and charge balanced.
Compounds:
- UDP (MNXM1102128; chebi:58223), C9H11N2O12P2, charge -3, SMILES O=C1C=CN([C@@H]2O[C@H](COP(=O)([O-])OP(=O)([O-])[O-])[C@@H](O)[C@H]2O)C(=O)N1
- cyanidin 3,5-di-O-beta-D-glucoside (MNXM1371151; chebi:71511), C27H30O16, charge 0, SMILES [O-]C1=CC2=[O+]C(C3=CC(O)=C(O)C=C3)=C(O[C@@H]3O[C@H](CO)[C@@H](O)[C@H](O)[C@H]3O)C=C2C(O[C@@H]2O[C@H](CO)[C@@H](O)[C@H](O)[C@H]2O)=C1
- UDP-alpha-D-glucose (MNXM1364019; chebi:58885), C15H22N2O17P2, charge -2, SMILES O=C1C=CN([C@@H]2O[C@H](COP(=O)([O-])OP(=O)([O-])O[C@H]3O[C@H](CO)[C@@H](O)[C@H](O)[C@H]3O)[C@@H](O)[C@H]2O)C(=O)N1
- cyanidin 3-O-beta-D-glucoside (MNXM1371015; chebi:77857), C21H19O11, charge -1, SMILES [O-]C1=CC2=[O+]C(C3=CC(O)=C(O)C=C3)=C(O[C@@H]3O[C@H](CO)[C@@H](O)[C@H](O)[C@H]3O)C=C2C([O-])=C1
EC numbers: 2.4.1.298 (anthocyanidin 3-O-glucoside 5-O-glucosyltransferase)

The same reaction in each source database:
- KEGG R06546 (UDP-alpha-D-glucose:cyanidin-3-O-beta-D-glucoside 5-O-glucosyltransferase): Cyanidin 3-O-glucoside + UDP-glucose <=> Cyanidin 3,5-O-diglucoside + UDP
- MetaCyc RXN-8169: UDP-alpha-D-glucose + cyanidin-3-O-beta-D-glucoside => cyanidin 3,5-di-O-beta-D-glucoside + UDP
- SABIO-RK 14342: UDPglucose + Cyanidin 3-O-glucoside = UDP + Cyanin
